Pathway figure: The CoA-dependent butanol pathways used for the production of propane in E
Paper: A microbial platform for renewable propane synthesis based on a fermentative butanol pathway. Navya Menon, et al. Biotechnol Biofuels. 2015;8:61. PMC4392459, F1
Automatic matches of the figure's words to Homo sapiens gene names (unchecked): HBD, ADO, AHR

Caption: The CoA-dependent butanol pathways used for the production of propane in E. coli. The four CoA-dependent butanol producing synthetic routes (atoB-adhE2 route, atoB-TPC7 route, nphT7-adhE2 route and nphT7-TPC7 route) explored for butanol production in E. coli are shown. AdhE2, aldehyde-alcohol dehydrogenase; ADO, aldehyde deformylating oxygenase; Ahr, aldehyde reductase; AtoB, acetyl-CoA acetyltransferase; CAR, carboxylic acid reductase; Crt, 3-hydroxybutyryl-CoA dehydratase; Hbd, 3-hydroxybutyryl-CoA dehydrogenase; NphT7, acetoacetyl CoA synthase; Ter, trans-2-enoyl-CoA reductase; YciA, acyl-CoA thioester hydrolase.
